malabaricone C
Mus musculus, Comparative Toxicogenomics Database, MeSH C071787

Interactions in context:
- malabaricone C promotes the reaction [Indomethacin results in increased expression of EGFR protein] (PMID 17977527)
- malabaricone C inhibits the reaction [Indomethacin results in decreased expression of PTGS1 protein] (PMID 17977527)
- malabaricone C inhibits the reaction [Indomethacin results in decreased expression of PTGS2 protein] (PMID 17977527)
